OptFlux repository model AraGEM: Methane metabolism
Organism: Arabidopsis thaliana
6 reactions and 80 genes.

1. formate dehydrogenase (FDH), EC 1.2.1.2
   Formate + NAD+_x ⇌ H+_x + CO2 + NADH_x  (peroxisome)
   Genes: FDH

2. peroxidase, putative, EC 1.11.1.6, 1.11.1.7
   Methanol + H2O2 → Formaldehyde + 2 H2O_c  (cytosol)
   Genes: RCI3 or PER4 or AT1G14550 or CAT3 or CAT1 or AT1G24110 or AT1G30870 or AT1G34510 or AT1G44970 or AT1G49570 or AT1G68850 or AT1G71695 or AT2G18140 or AT2G18150 or AT2G18980 or AT2G22420 or AT2G24800 or AT2G34060 or AT2G37130 or AT2G38380 or AT2G38390 or AT2G39040 or AT2G41480 or AT2G43480 or AT3G01190 or AT3G03670 or AT3G17070 or AT3G21770 or AT3G28200 or PRXCA or PRXCB or AT3G49960 or Prx37 or AT4G08780 or AT4G11290 or AT4G16270 or AT4G17690 or PRXR1 or AT4G26010 or AT4G30170 or AT4G31760 or AT4G33420 or CAT2 or AT4G36430 or AT4G37520 or AT4G37530 or PRX52 or PA2 or AT5G06730 or AT5G14130 or AT5G15180 or AT5G17820 or AT5G19880 or AT5G19890 or RHS18 or AT5G24070 or AT5G40150 or PER64 or AT5G47000 or AT5G51890 or AT5G58390 or AT5G58400 or AT5G64100 or AT5G64110 or AT5G64120 or AT5G66390 or RHS19

3. glycine hydroxymethyltransferase, putative / serine hydroxymethyltransferase, putative / serine/threonine aldolase, putative, EC 2.1.2.1
   5,10-Methylenetetrahydrofolate + Glycine_c + H2O_c ⇌ Tetrahydrofolate + L-Serine_c  (cytosol)
   Genes: SHM6 or SHM7 or EDA36 or SHM4 or SHM3 or SHM1 Closed in the default model.

4. glycine hydroxymethyltransferase, putative / serine hydroxymethyltransferase, putative / serine/threonine aldolase, putative, EC 2.1.2.1
   5,10-Methylenetetrahydrofolate + Glycine_m + H2O_m ⇌ Tetrahydrofolate + L-Serine_m  (mitochondrion)
   Genes: SHM6 or SHM7 or EDA36 or SHM4 or SHM3 or SHM1

5. alcohol dehydrogenase, putative, EC 1.1.1.284
   S-(Hydroxymethyl)glutathione + NAD+ → S-Formylglutathione + NADH + H+_c  (cytosol)
   Genes: AT1G22430 or AT1G22440 or AT5G42250 or HOT5

6. methylenetetrahydrofolate reductase 2 (MTHFR2), EC 1.5.1.20
   5,10-Methylenetetrahydrofolate + NADPH + H+_c → 5-Methyltetrahydrofolate + NADP+  (cytosol)
   Genes: MTHFR2 or MTHFR1